Regulon: HrcA regulon
Species: Blautia hansenii DSM 20583
Database: RegPrecise 3
Biological process: Heat shock response
Effector: Heat shock
Regulator family: HrcA
Regulator locus tag: BLAHAN_00302
Regulog: HrcA - Clostridia-3
Regulator type: Transcription factor
Regulation mode: repressor
Size: 7 genes in 4 operons
Method: comparative genomics reconstruction; positions are relative to the first gene's start codon

Regulated operons:
Operon groEL
  Site: TTAGCACTCAATTGCAATGAGTGCTAA at -388 (score 7.3)
  groEL (BLAHAN_00277): Heat shock protein 60 family chaperone GroEL
Operon groES
  Site: TTAGCACTCAATTGCAATGAGTGCTAA at -16 (score 7.3)
  groES (BLAHAN_00278): Heat shock protein 60 family co-chaperone GroES
Operon htpG
  Site: TTAGCACTCAATATGATTGAGTGCTAA at -98 (score 7.3)
  htpG (BLAHAN_03125): Heat shock chaperone protein 90
Operon hrcA-grpE-dnaK-dnaJ
  Site: TTAGCACTCCACCACAACGAGTGCTAA at -51 (score 6.8)
  hrcA (BLAHAN_00302): heat-inducible transcription repressor HrcA
  grpE (BLAHAN_00301): Heat shock protein GrpE
  dnaK (BLAHAN_00300): Chaperone protein DnaK
  dnaJ (BLAHAN_00299): Chaperone protein DnaJ
